# MCM4
Organism: Homo sapiens
Identifier: P33991
Protein name: DNA replication licensing factor MCM4

Regulation collected from pathway and interaction resources:
CDK2 (Cyclin-dependent kinase 2) inhibits MCM4 [ACSN, BioGRID, HINT, HPRD, HPRD-phos, PhosphoPoint, PhosphoSite, SIGNOR, iPTMnet, phosphoELM; PMID 15279786, 17102137, 17116885, 17296725, 17303408, 17582221, 17660363, 18590585, 19793801, 7575488, 10748114, 16519687, 12714602, 16517729, 16964243, 17924679, 18669648, 19651622, 20068231, 11454864, 17081983]
CDK1 (Cyclin-dependent kinase 1) inhibits MCM4 [ACSN, HPRD, HPRD-phos, PhosphoPoint, PhosphoSite, SIGNOR, iPTMnet, phosphoELM; PMID 15279786, 17102137, 17116885, 17296725, 17303408, 17582221, 17660363, 18590585, 19793801, 7575488, 12714602, 16519687, 16964243, 17924679, 18669648, 20068231, 11454864, 16517729, 17081983]
CDC7 (Cell division cycle 7-related protein kinase) activates MCM4 [ACSN, HINT, HPRD, Lit-BM-17, PhosphoPoint, SIGNOR, Wang; PMID 15279786, 17018296, 17102137, 17116885, 17296725, 17303408, 17582221, 17660363, 18590585, 19793801, 7575488, 10846177, 22540012, 12614612, 21070963]
CCNA1 (Cyclin-A1) acts on MCM4 [ACSN, HINT, HPRD, Lit-BM-17, SPIKE; PMID 15279786, 17102137, 17116885, 17296725, 17303408, 17582221, 17660363, 18590585, 19793801, 7575488, 16519687, 15232106, 17145710]
DBF4 (Protein DBF4 homolog A) activates MCM4 [ACSN, HINT, Wang; PMID 15279786, 17018296, 17102137, 17116885, 17296725, 17303408, 17582221, 17660363, 18590585, 19793801, 7575488, 10846177, 22540012]
CHEK1 (Serine/threonine-protein kinase Chk1) acts on MCM4 [HPRD, PhosphoPoint, PhosphoSite, phosphoELM; PMID 12714602, 16517729, 16519687]
TIPIN (TIMELESS-interacting protein) activates MCM4 [HINT, SPIKE; PMID 34694004, 37506699, 17644383]
ATR (Serine/threonine-protein kinase ATR) activates MCM4 [SIGNOR; PMID 21070963]
CCNA2+CDK2 complex inhibits MCM4 [SIGNOR; PMID 12714602]
MYC (Myc proto-oncogene protein) activates MCM4 [SPIKE; PMID 17093053]
MYCN (N-myc proto-oncogene protein) activates MCM4 [SPIKE; PMID 17826980]
Signalling regulators without a cited paper, each activates MCM4: MYB [Wang]
E2F4 (Transcription factor E2F4) regulates transcription of MCM4 [ENCODE-proximal, HTRIdb, PAZAR, ReMap, DoRothEA confidence B; PMID 17531812]
FOXP3 (Forkhead box protein P3) regulates transcription of MCM4 [HTRIdb; PMID 20554955]
MYB (Transcriptional activator Myb) induces transcription of MCM4 [ExTRI, NTNU.Curated; PMID 17822556]
MYCN (N-myc proto-oncogene protein) induces transcription of MCM4 [DoRothEA-A, HTRI, HTRIdb, TRRUST, DoRothEA confidence A; PMID 17826980]
Phosphorylation at Ser3 by CDK2 [HPRD, KEA, PhosphoSite; PMID 16519687, 19651622, 20068231, 11454864, 16517729]
Phosphorylation at Thr7 by CDK2 [HPRD, KEA, PhosphoSite, phosphoELM; PMID 16517729, 16519687, 12714602]; CDK1 [HPRD, KEA, PhosphoSite, phosphoELM; PMID 16519687, 12714602, 16517729]
Phosphorylation at Thr19 by CDK2 [HPRD, KEA, PhosphoSite, SIGNOR, phosphoELM; PMID 12714602, 16964243, 20068231, 11454864, 16517729, 16519687]; CDK1 [HPRD, KEA, PhosphoSite, SIGNOR, phosphoELM; PMID 12714602, 16964243, 20068231, 11454864, 16519687]
Phosphorylation at Ser32 by CDK2 [HPRD, KEA, PhosphoSite, SIGNOR, phosphoELM; PMID 12714602, 18669648, 20068231, 16517729, 16519687, 17081983]; CDK1 [HPRD, KEA, PhosphoSite, phosphoELM; PMID 12714602, 18669648, 20068231, 16517729, 16519687, 17081983]; CCNA2 [SIGNOR; PMID 12714602]
Phosphorylation at Thr53 by CDK2 [HPRD, PhosphoSite]
Phosphorylation at Ser54 by CDK2 [HPRD, KEA, PhosphoSite, SIGNOR, phosphoELM; PMID 16517729, 16519687, 12714602]; CHEK1 [HPRD, KEA, PhosphoSite, phosphoELM; PMID 12714602, 16517729, 16519687]; CCNA2 [SIGNOR; PMID 12714602]
Phosphorylation at Ser87 by CDK1 [KEA; PMID 16519687]
Phosphorylation at Ser88 by CDK1 [HPRD, KEA, PhosphoSite; PMID 16519687]
Phosphorylation at Thr110 by CDK2 [HPRD, KEA, PhosphoSite, SIGNOR, phosphoELM; PMID 12714602, 17924679, 18669648, 20068231, 16517729, 16519687]; CDK1 [HPRD, KEA, PhosphoSite, phosphoELM; PMID 12714602, 17924679, 18669648, 20068231, 16517729, 16519687]; CCNA2 [SIGNOR; PMID 12714602]
Binding partners, no direction known: CDC5L [HPRD, Lit-BM-17, SPIKE; PMID 15232106, 17145710]; MCM2 [HINT, HPRD, SPIKE, Wang; PMID 12694531, 16899510, 16902406, 17296731, 22540012, 33961781, 34694004, 34700328, 36608662, 37506699, 17145710]; MCM3 [HINT, HPRD, Wang; PMID 16902406, 33961781, 12614612]; MCM4 [HINT, HPRD; PMID 15236977, 16902406]; MCM5 [HINT, Wang; PMID 33961781, 36608662]; MCM6 [HINT, HPRD, SPIKE, Wang; PMID 12364596, 12694531, 15236977, 16902406, 17296731, 26496610, 32453425, 34694004, 34700328, 36608662, 37506699, 12614612, 17145710]; MCM7 [HINT, HPRD, InnateDB, IntAct, Lit-BM-17, SPIKE, Wang; PMID 12364596, 12694531, 15236977, 17296731, 22540012, 23764002, 24299456, 32453425, 34694004, 34700328, 36608662, 37506699, 10567526, 10748114, 12207017, 12614612, 15232106, 7601140, 8631321, 8798650, 9099751, 17145710]; MCMBP [HINT, InnateDB, IntAct; PMID 17296731, 22540012, 24299456]; ORC2 [HINT, HPRD, SPIKE, Wang; PMID 12364596, 12614612, 17145710]; ORC6 [HPRD, Lit-BM-17, SPIKE, Wang; PMID 15232106, 17145710]; SSRP1 [HINT, HPRD, IntAct, SPIKE; PMID 16902406, 33961781, 35271311]; SUPT16H [HPRD, IntAct, SPIKE; PMID 16902406]

Intercellular roles and location: intracellular